penoxsulam
Cyprinus carpio, Comparative Toxicogenomics Database, MeSH C504402

Penoxsulam affects the activity of protein:
- ACHE (PMID 21204108)

Penoxsulam results in decreased activity of protein:
- CAT (PMID 21204108)

Effects on cell and tissue processes:
- penoxsulam affects glutathione metabolic process, in Liver (PMID 21204108)
- [penoxsulam affects glutathione metabolic process] which affects the abundance of Glutathione, in Liver (PMID 21204108)
- penoxsulam affects lipid oxidation, in Brain (PMID 21204108)
- [penoxsulam affects lipid oxidation] which affects the abundance of Malondialdehyde, in Brain (PMID 21204108)
- penoxsulam results in increased lipid oxidation, in Liver (PMID 21204108)
- penoxsulam results in increased lipid oxidation, in Muscles (PMID 21204108)
- [penoxsulam results in increased lipid oxidation] which results in increased abundance of Malondialdehyde, in Liver (PMID 21204108)
- [penoxsulam results in increased lipid oxidation] which results in increased abundance of Malondialdehyde, in Muscles (PMID 21204108)
- penoxsulam affects protein oxidation, in Liver (PMID 21204108)
